CA7 (Homo sapiens): relations recorded in Recon X
The pairs below are inferred automatically from reactions and complexes. Any citations are for those, not for the pair itself.

CA7 catalyses a step that follows the step catalysed by ABTB2 [PMID 1657986, 7574487, 11101628, 11172051, 11676494, 12054464 and 1 more]; ALDH1L1 [PMID 7574487, 11101628, 11172051, 11676494, 14600151]; AQP8 [PMID 7574487, 11101628, 11172051, 11676494, 14600151, 15749715]; CAT [PMID 1657986, 7574487, 11101628, 11172051, 11676494, 12054464 and 1 more]; ITPA [PMID 7574487, 10727395, 11101628, 11172051, 11676494, 14600151]; RRM1 [PMID 7574487, 11101628, 11172051, 11676494, 14600151, 14722772]; RRM2 [PMID 7574487, 11101628, 11172051, 11676494, 14600151, 14722772]; RRM2B [PMID 7574487, 11101628, 11172051, 11676494, 14600151, 14722772]; SLC11A2 [PMID 7574487, 11076394, 11076396, 11101628, 11172051, 11676494 and 2 more]; SLC13A3 [PMID 7574487, 11076394, 11076396, 11101628, 11172051, 11676494 and 2 more]; SLC4A1 [PMID 7574487, 11101628, 11172051, 11302728, 11676494, 12027221 and 2 more]; SLC4A10 [PMID 120192, 234739, 1554744, 2169869, 3080418, 4994926 and 21 more]; SLC4A2 [PMID 7574487, 11101628, 11172051, 11302728, 11676494, 12027221 and 2 more]; SLC4A7 [PMID 7574487, 10993873, 11101628, 11172051, 11676494, 11875267 and 2 more]; SLC4A8 [PMID 120192, 234739, 1554744, 2169869, 3080418, 4994926 and 22 more]; SLC4A9 [PMID 7574487, 11101628, 11172051, 11302728, 11676494, 12027221 and 2 more]; SLC5A1 [PMID 2490366, 7574487, 8063771, 11024018, 11034615, 11101628 and 4 more]; SLC7A9 [PMID 7574487, 11076394, 11076396, 11101628, 11172051, 11676494 and 2 more]; SLCO1A2 [PMID 7574487, 8787677, 9007731, 9334206, 11101628, 11172051 and 3 more]; SLCO1B1 [PMID 7574487, 9007731, 9334206, 10358072, 11101628, 11172051 and 3 more]; SLCO1C1 [PMID 7574487, 9007731, 9334206, 11101628, 11172051, 11676494 and 2 more]; SLCO2A1 [PMID 7574487, 8787677, 9334206, 11101628, 11172051, 11676494 and 2 more]; SLCO2B1 [PMID 7574487, 9007731, 9334206, 11101628, 11172051, 11676494 and 2 more]; SLCO3A1 [PMID 7574487, 8787677, 9007731, 9334206, 11101628, 11172051 and 3 more]; SLCO4A1 [PMID 7574487, 8787677, 9007731, 9334206, 11101628, 11172051 and 3 more].
CA7 catalyses a step that precedes the step catalysed by ACACA [PMID 7574487, 11101628, 11172051, 11676494, 14600151]; ACACB [PMID 7574487, 11101628, 11172051, 11676494, 14600151]; AQP8 [PMID 120192, 234739, 1373524, 1510932, 1554744, 2169869 and 79 more]; ATP6V0A1 [PMID 120192, 234739, 1554744, 2169869, 3080418, 4994926 and 21 more]; ATP6V0A2 [PMID 120192, 234739, 1554744, 2169869, 3080418, 4994926 and 21 more]; ATP6V0A4 [PMID 120192, 234739, 1554744, 2169869, 3080418, 4994926 and 21 more]; ATP6V0B [PMID 120192, 234739, 1554744, 2169869, 3080418, 4994926 and 21 more]; ATP6V0C [PMID 120192, 234739, 1554744, 2169869, 3080418, 4994926 and 21 more]; ATP6V0D1 [PMID 120192, 234739, 1554744, 2169869, 3080418, 4994926 and 21 more]; ATP6V0D2 [PMID 120192, 234739, 1554744, 2169869, 3080418, 4994926 and 21 more]; ATP6V0E1 [PMID 120192, 234739, 1554744, 2169869, 3080418, 4994926 and 21 more]; ATP6V1A [PMID 120192, 234739, 1554744, 2169869, 3080418, 4994926 and 21 more]; ATP6V1B1 [PMID 120192, 234739, 1554744, 2169869, 3080418, 4994926 and 21 more]; ATP6V1B2 [PMID 120192, 234739, 1554744, 2169869, 3080418, 4994926 and 21 more]; ATP6V1C1 [PMID 120192, 234739, 1554744, 2169869, 3080418, 4994926 and 21 more]; ATP6V1C2 [PMID 120192, 234739, 1554744, 2169869, 3080418, 4994926 and 21 more]; ATP6V1D [PMID 120192, 234739, 1554744, 2169869, 3080418, 4994926 and 21 more]; ATP6V1E1 [PMID 120192, 234739, 1554744, 2169869, 3080418, 4994926 and 21 more]; ATP6V1E2 [PMID 120192, 234739, 1554744, 2169869, 3080418, 4994926 and 21 more]; ATP6V1F [PMID 120192, 234739, 1554744, 2169869, 3080418, 4994926 and 21 more]; ATP6V1G1 [PMID 120192, 234739, 1554744, 2169869, 3080418, 4994926 and 21 more]; ATP6V1G2 [PMID 120192, 234739, 1554744, 2169869, 3080418, 4994926 and 21 more]; ATP6V1G3 [PMID 120192, 234739, 1554744, 2169869, 3080418, 4994926 and 21 more]; ATP6V1H [PMID 120192, 234739, 1554744, 2169869, 3080418, 4994926 and 21 more]; CAD [PMID 7574487, 11101628, 11172051, 11676494, 14600151].
CA7 catalyses a step that precedes the step catalysed by GNE [PMID 4310599, 7574487, 11101628, 11172051, 11278832, 11676494 and 1 more]; ITPA [PMID 7574487, 10727395, 11101628, 11172051, 11676494, 14600151]; SLC11A2 [PMID 7574487, 11076394, 11076396, 11101628, 11172051, 11676494 and 2 more]; SLC13A3 [PMID 7574487, 11076394, 11076396, 11101628, 11172051, 11676494 and 2 more]; SLC26A1 [PMID 7574487, 11101628, 11172051, 11676494, 12759755, 14600151]; SLC26A11 [PMID 7574487, 11101628, 11172051, 11676494, 12759755, 14600151]; SLC26A2 [PMID 7574487, 11101628, 11172051, 11676494, 12759755, 14600151]; SLC26A3 [PMID 7574487, 11101628, 11172051, 11676494, 12759755, 14600151]; SLC26A7 [PMID 7574487, 11101628, 11172051, 11676494, 12759755, 14600151]; SLC26A9 [PMID 7574487, 11101628, 11172051, 11676494, 12759755, 14600151]; SLC4A1 [PMID 7574487, 11101628, 11172051, 11302728, 11676494, 12027221 and 2 more]; SLC4A10 [PMID 7574487, 11101628, 11172051, 11676494, 14600151, 14722772]; SLC4A2 [PMID 7574487, 11101628, 11172051, 11302728, 11676494, 12027221 and 2 more]; SLC4A7 [PMID 7574487, 10993873, 11101628, 11172051, 11676494, 11875267 and 2 more]; SLC4A8 [PMID 7574487, 11101628, 11172051, 11676494, 14600151, 14722772]; SLC4A9 [PMID 7574487, 11101628, 11172051, 11302728, 11676494, 12027221 and 2 more]; SLC5A1 [PMID 2490366, 7574487, 8063771, 11024018, 11034615, 11101628 and 4 more]; SLC7A9 [PMID 7574487, 11076394, 11076396, 11101628, 11172051, 11676494 and 2 more]; SLCO1A2 [PMID 7574487, 8787677, 9007731, 9334206, 11101628, 11172051 and 3 more]; SLCO1B1 [PMID 7574487, 9007731, 9334206, 10358072, 11101628, 11172051 and 3 more]; SLCO1C1 [PMID 7574487, 9007731, 9334206, 11101628, 11172051, 11676494 and 2 more]; SLCO2A1 [PMID 7574487, 8787677, 9334206, 11101628, 11172051, 11676494 and 2 more]; SLCO2B1 [PMID 7574487, 9007731, 9334206, 11101628, 11172051, 11676494 and 2 more]; SLCO3A1 [PMID 7574487, 8787677, 9007731, 9334206, 11101628, 11172051 and 3 more]; SLCO4A1 [PMID 7574487, 8787677, 9007731, 9334206, 11101628, 11172051 and 3 more].
CA7 catalyses a step that precedes the step catalysed by TCIRG1 [PMID 120192, 234739, 1554744, 2169869, 3080418, 4994926 and 21 more].
CA7 controls consumption of carbon dioxide [PMID 7574487, 11101628, 11172051, 11676494, 14600151]; hydrogencarbonate [PMID 120192, 234739, 1554744, 2169869, 3080418, 4994926 and 18 more]; water [PMID 7574487, 11101628, 11172051, 11676494, 14600151].
CA7 controls production of carbon dioxide [PMID 120192, 234739, 1554744, 2169869, 3080418, 4994926 and 18 more]; hydrogencarbonate [PMID 7574487, 11101628, 11172051, 11676494, 14600151]; water [PMID 120192, 234739, 1554744, 2169869, 3080418, 4994926 and 18 more].
CA7 controls transport of the chemical decanoate [PMID 16858612].